Cdk7 (MGI:MGI:102956)
Organism: Mus musculus
Type: Gene Ontology causal activity model

Annotated activities:
- Cdk7 has cyclin-dependent protein serine/threonine kinase activity [sequence similarity: PMID 11319144]
- Cdk7 has kinase activity [direct assay: PMID 11319144]
- Cdk7 has protein binding; input Mnat1 [physical interaction: PMID 17276355]
- Cdk7 has protein kinase activity [direct assay: PMID 12748294]
Other statements:
- Cdk7 (located in nucleus (part of male germ cell; part of testis)) [direct assay: PMID 11319144]
- Cdk7 (located in nucleus) [sequence orthology: PMID 16109376]